Sitagliptin phosphate monohydrate
Type: chemical
Organism: Homo sapiens
Identifier: CID:11591741

Targets:
1. Sitagliptin phosphate monohydrate (chemical) down-regulates DPP4 by chemical inhibition. Other